A biochemical reaction

Equation
Sulfuric monoester + Glutathione <=> Sulfate + R-S-Glutathione

Compounds
* Glutathione (C00051, C10H17N3O6S)
* Sulfate (C00059, H2SO4)
* R-S-Glutathione (C02320, C10H16N3O6SR)
* Sulfuric monoester (C16738, HSO4R)

Substrate-product pairs
* Glutathione / R-S-Glutathione (RC00948)

Name of this reaction: R-sulfate-ester:glutathione R-transferase
KEGG reaction R08512

Enzymes
* glutathione transferase (EC 2.5.1.18)

Comment
* glutathione S-transferase
